esrra (ZFIN:ZDB-GENE-990415-68)
GO-CAM causal activity model. Organism: Danio rerio.

Annotated activities:
- esrra has DNA-binding transcription factor activity [direct assay: PMID 15088146]
- esrra acts causally upstream of or within DNA-templated transcription [direct assay: PMID 15088146]
- esrra acts causally upstream of or within regulation of cartilage development [mutant phenotype: PMID 26657540]
- esrra acts causally upstream of or within cell migration involved in gastrulation [mutant phenotype: PMID 15848392]
Other statements:
- esrra (located in nucleus) [curator inference: PMID 15088146]